Organism: Klebsiella pneumoniae subsp. pneumoniae (strain ATCC 700721 / MGH 78578)

Sub-pathway: 7,8-dihydroneopterin triphosphate from GTP
Step 1 of 1: GTP cyclohydrolase 1, gene folE (KPN78578_25480), UniProt A6TBN8, EC 3.5.4.16
  GTP + H2O = 7,8-dihydroneopterin 3'-triphosphate + formate + H(+) [RHEA:17473]
  Evidence for the pathway: by sequence model

Pathway: 7,8-dihydroneopterin triphosphate biosynthesis (cofactor biosynthesis) in Klebsiella pneumoniae subsp. pneumoniae (strain ATCC 700721 / MGH 78578).
